EC 6.3.2.7: UDP-N-acetylmuramoyl-L-alanyl-D-glutamate--L-lysine ligase

Reaction catalysed:
- UDP-N-acetyl-alpha-D-muramoyl-L-alanyl-D-glutamate + L-lysine + ATP = UDP-N-acetyl-alpha-D-muramoyl-L-alanyl-gamma-D-glutamyl-L-lysine + ADP + phosphate + H(+)
Other names: L-lysine-adding enzyme; MurE synthetase; UDP-N-acetylmuramoyl-L-alanyl-D-glutamyl-L-lysine synthetase; UPD-MurNAc-L-Ala-D-Glu:L-Lys ligase; uridine diphospho-N-acetylmuramoylalanyl-D-glutamyllysine synthetase
Comments:
- Involved in the synthesis of a cell-wall peptide.
- This enzyme adds lysine in some Gram-positive organisms; in others and in Gram-negative organisms EC 6.3.2.13 adds 2,6-diaminopimelate instead.
Class: Ligases (EC 6.-.-.-) > Forming carbon-nitrogen bonds (EC 6.3.-.-) > Acid--amino-acid ligases (peptide synthases) (EC 6.3.2.-)
Rhea reactions: UDP-N-acetyl-alpha-D-muramoyl-L-alanyl-D-glutamate + L-lysine + ATP = UDP-N-acetyl-alpha-D-muramoyl-L-alanyl-gamma-D-glutamyl-L-lysine + ADP + phosphate + H(+) (RHEA:17969)
Cofactors recorded on its proteins: Mg(2+) (1)
Pathways recorded on its proteins:
- Cell wall biogenesis; peptidoglycan biosynthesis (38)

Swiss-Prot proteins (38 in 38 organisms):
- Enterococcus faecalis (strain ATCC 700802 / V583): murE (Q838A4)
- Staphylococcus aureus (strain COL): murE (O86491)
- Staphylococcus aureus (strain MRSA252): murE (Q6GI66)
- Staphylococcus aureus (strain MSSA476): murE (Q6GAQ9)
- Staphylococcus aureus (strain MW2): murE (Q8NXC2)
- Staphylococcus aureus (strain Mu3 / ATCC 700698): murE (A7X0P6)
- Staphylococcus aureus (strain Mu50 / ATCC 700699): murE (P65479)
- Staphylococcus aureus (strain N315): murE (P65480)
- Staphylococcus aureus (strain NCTC 8325 / PS 47): murE (Q2FZP6)
- Staphylococcus aureus (strain USA300): murE (Q2FI59)
- Staphylococcus aureus (strain bovine RF122 / ET3-1): murE (Q2YWY9)
- Staphylococcus epidermidis (strain ATCC 12228 / FDA PCI 1200): murE (Q8CPR2)
- Staphylococcus epidermidis (strain ATCC 35984 / DSM 28319 / BCRC 17069 / CCUG 31568 / BM 3577 / RP62A): murE (Q5HQE6)
- Staphylococcus haemolyticus (strain JCSC1435): murE (Q4L525)
- Streptococcus agalactiae serotype III (strain NEM316): murE (Q8E4E0)
- Streptococcus agalactiae serotype Ia (strain ATCC 27591 / A909 / CDC SS700): murE (Q3K0C1)
- Streptococcus agalactiae serotype V (strain ATCC BAA-611 / 2603 V/R): murE (Q8DYT2)
- Streptococcus mutans serotype c (strain ATCC 700610 / UA159): murE (Q8DST2)
- Streptococcus pneumoniae (strain ATCC BAA-255 / R6): murE (Q8CWQ5)
- Streptococcus pneumoniae serotype 2 (strain D39 / NCTC 7466): murE (Q04JL8)
- Streptococcus pneumoniae serotype 4 (strain ATCC BAA-334 / TIGR4): murE (Q97PS1)
- Streptococcus pyogenes serotype M1: murE (Q9A196)
- Streptococcus pyogenes serotype M12 (strain MGAS9429): murE (Q1JN87)
- Streptococcus pyogenes serotype M18 (strain MGAS8232): murE (Q8P2B4)
- Streptococcus pyogenes serotype M2 (strain MGAS10270): murE (Q1JID8)
- Streptococcus pyogenes serotype M28 (strain MGAS6180): murE (Q48V28)
- Streptococcus pyogenes serotype M3 (strain ATCC BAA-595 / MGAS315): murE (P0DC54)
- Streptococcus pyogenes serotype M3 (strain SSI-1): murE (P0DC55)
- Streptococcus pyogenes serotype M4 (strain MGAS10750): murE (Q1J890)
- Streptococcus pyogenes serotype M5 (strain Manfredo): murE (A2RG75)
- Streptococcus pyogenes serotype M6 (strain ATCC BAA-946 / MGAS10394): murE (Q5XDM7)
- Streptococcus sanguinis (strain SK36): murE (A3CPL6)
- Streptococcus suis (strain 05ZYH33): murE (A4VU28)
- Streptococcus suis (strain 98HAH33): murE (A4W0C1)
- Streptococcus thermophilus (strain ATCC BAA-250 / LMG 18311): murE (Q5M5V0)
- Streptococcus thermophilus (strain ATCC BAA-491 / LMD-9): murE (Q03M85)
- Streptococcus thermophilus (strain CNRZ 1066): murE (Q5M1B4)
- Thermotoga maritima (strain ATCC 43589 / DSM 3109 / JCM 10099 / NBRC 100826 / MSB8): murE (Q9WY79)
